mlaFEDCB
Escherichia coli K-12 MG1655, RegulonDB 14.5

Location: 3336963-3340065, reverse strand
Promoter sequences: the transcription start is the capital letter

Genes in order:
1. mlaF (b3195): intermembrane phospholipid transport system, ATP binding subunit MlaF
2. mlaE (b3194): intermembrane phospholipid transport system, integral membrane subunit MlaE
3. mlaD (b3193): intermembrane phospholipid transport system, substrate binding protein MlaD
4. mlaC (b3192): intermembrane phospholipid transport system - periplasmic binding protein
5. mlaB (b3191): intermembrane phospholipid transport system protein MlaB

Transcription units:
- mlaF, mlaE, mlaD, mlaC, mlaB, from promoter mlaFp2, start -56 from mlaF, sequence gtaaaacaaatgccagctttcgctaaccacggcgggtaatattctgtaaatatgttgggtTcaaggttaaattgagcgcca; activated by MarA. Weak evidence, PMID 19383799.
- mlaF, mlaE, mlaD, mlaC, mlaB, from promoter mlaFp1, start -67 from mlaF, sequence gcggctaaaaagtaaaacaaatgccagctttcgctaaccacggcgggtaatattctgtaaAtatgttgggttcaaggttaa. Weak evidence, PMID 19383799.
- mlaF, mlaE, mlaD, mlaC, mlaB, from promoter mlaFp3, start -37 from mlaF, sequence tcgctaaccacggcgggtaatattctgtaaatatgttgggttcaaggttaaattgagcgcCatgcttagaaaatcaacgca. Weak evidence, PMID 19383799.
